Pathway figure: Comparative Genomic Analysis of a Methylorubrum rhodesianum MB200 Isolated from Biogas Digesters Provided New Insights into the Carbon Metabolism of Methylotrophic Bacteria
Paper: Comparative Genomic Analysis of a Methylorubrum rhodesianum MB200 Isolated from Biogas Digesters Provided New Insights into the Carbon Metabolism of Methylotrophic Bacteria. Xi Zhang, et al. Int J Mol Sci. 2023 Apr;24(8):7521. PMC10138955, F5
Candidate Homo sapiens genes, from OCR of the figure and alias matching: MAL, CA1, ELL, MIAT

Caption: The central carbon metabolic pathways in M. rhodesianum strain MB200 and proposed EMC pathway containing partial propionate metabolic pathway based on our customized genomic and transcriptomic analyses. Genes encoding enzymes for each step are listed in . The common up– (red) and down– (blue) regulated genes are marked. SA: succinate; MA: methanol; FM: formaldehyde; MA_FM: methanol and formaldehyde; SA_FM: succinate and formaldehyde; EA: ethanol.
